# Foodborne Bacillus cereus intoxication
KEGG disease H00329
Category: Bacterial infectious disease

Bacillus cereus is a gram-positive aerobic-to-facultatively anaerobic bacterium that causes gastrointestinal infections. The organism produces an emetic or diarrheal syndrome induced by an emetic toxin and enterotoxin, respectively. The emetic type infections are frequently associated with the consumption of rice-based dishes, while the diarrheal type is transmitted mostly by milk products, vegetables, and meat. B. cereus is also recognized as an infrequent cause of local and systemic nongastrointestinal infections.

Pathogens
Bacillus cereus
Bacillus cytotoxicus

Classification
Human diseases in ICD-11 classification > 01 Certain infectious or parasitic diseases > Gastroenteritis or colitis of infectious origin > Bacterial foodborne intoxications > 1A13  Foodborne Bacillus cereus intoxication
Genome-based classification of infectious diseases > Bacterial infections > Infections caused by Gram-positive bacteria

Cross-references
ICD-11: 1A13
MeSH: D016863

References
Drobniewski FA. Bacillus cereus and related species. Clin Microbiol Rev 6:324-38 (1993) PMID:8269390
Bottone EJ. Bacillus cereus, a volatile human pathogen. Clin Microbiol Rev 23:382-98 (2010) doi:10.1128/CMR.00073-09
Kotiranta A et al. Epidemiology and pathogenesis of Bacillus cereus infections. Microbes Infect 2:189-98 (2000) doi:10.1016/S1286-4579(00)00269-0
Schoeni JL and Wong AC. Bacillus cereus food poisoning and its toxins. J Food Prot 68:636-48 (2005) doi:10.4315/0362-028X-68.3.636
